ABHD1 (Homo sapiens): relations recorded in Comparative Toxicogenomics Database

ABHD1 is affected by Arsenic Trioxide [PMID 20458559]; N(alpha)-methyl-L-tryptophan [PMID 31054353]; Resveratrol [PMID 23557933]; benzo[a]pyrene [PMID 27901495, 32234424]; bisphenol A [PMID 31601247]; cisplatin [PMID 27392435]; ethylparaben [PMID 37690743]; fulvestrant [PMID 31601247]; methotrexate [PMID 24449571]; niclosamide [PMID 36318118]; silicon dioxide [PMID 25895662, 34973136]; sunitinib [PMID 31533062].